Organism: Burkholderia pseudomallei (strain K96243)

Sub-pathway: GMP from XMP (L-Gln route)
Step 1 of 1: GMP synthase [glutamine-hydrolyzing], gene guaA (BPSL2127), UniProt Q63T42, EC 6.3.5.2
  XMP + L-glutamine + ATP + H2O = GMP + L-glutamate + AMP + diphosphate + 2 H(+) [RHEA:11680]
  Evidence for the pathway: by sequence model

Pathway: GMP biosynthesis (purine metabolism) in Burkholderia pseudomallei (strain K96243).
